iJN746: Lysine Biosynthesis
Organism: Pseudomonas putida KT2440
13 reactions and 12 genes.

1. Aspartate kinase, EC 2.7.2.4
   L-Aspartate + ATP -> 4-Phospho-L-aspartate + ADP  (cytosol)
   Genes: PP_4473

2. Aspartate-semialdehyde dehydrogenase, EC 1.2.1.11
   4-Phospho-L-aspartate + H+ + NADPH -> L-Aspartate 4-semialdehyde + NADP+ + Phosphate  (cytosol)
   Genes: asd [PP_1989]

3. Dihydrodipicolinate synthase
   L-Aspartate 4-semialdehyde + Pyruvate -> 2,3-Dihydrodipicolinate + 2 H2O + H+  (cytosol)
   Genes: dapA [PP_1237]

4. Dihydrodipicolinate reductase (NADPH), EC 1.3.1.26
   2,3-Dihydrodipicolinate + H+ + NADPH -> NADP+ + 2,3,4,5-Tetrahydrodipicolinate  (cytosol)
   Genes: dapB [PP_4725]

5. Tetrahydrodipicolinate succinylase, EC 2.3.1.117
   H2O + Succinyl-CoA + 2,3,4,5-Tetrahydrodipicolinate -> CoA + N-Succinyl-2-L-amino-6-oxoheptanedioate  (cytosol)
   Genes: PP_1530

6. Succinyldiaminopimelate transaminase, EC 2.6.1.17
   2-Oxoglutarate + N-Succinyl-LL-2,6-diaminoheptanedioate <-> L-Glutamate + N-Succinyl-2-L-amino-6-oxoheptanedioate  (cytosol)
   Genes: PP_1588

7. Homoserine dehydrogenase  NADH   irreversible, EC 1.1.1.3
   L-Aspartate 4-semialdehyde + H+ + NADH <-> L-Homoserine + NAD+  (cytosol)
   Genes: hom [PP_1470]

8. Cadaverine aminotranferase
   1,5-Diaminopentane + 2-Oxoglutarate -> L-Glutamate + H2O + H+ + Piperideine  (cytosol)

9. Piperideine dehydrogenase, EC 1.5.1
   2 H2O + NAD+ + Piperideine -> 5-Aminopentanoate + H+ + NADH  (cytosol)

10. Succinyl-diaminopimelate desuccinylase, EC 3.5.1.18
   H2O + N-Succinyl-LL-2,6-diaminoheptanedioate -> LL-2,6-Diaminoheptanedioate + Succinate  (cytosol)
   Genes: dapE [PP_1525]

11. Diaminopimelate epimerase, EC 5.1.1.7
   LL-2,6-Diaminoheptanedioate <-> Meso-2,6-Diaminoheptanedioate  (cytosol)
   Genes: dapF [PP_3790] or dapF [PP_5228]

12. Diaminopimelate decarboxylase, EC 4.1.1.20
   Meso-2,6-Diaminoheptanedioate + H+ -> CO2 + L-Lysine  (cytosol)
   Genes: lysA-2 [PP_5227] or lysA-1 [PP_2077]

13. Lysyl-tRNA synthetase, EC 6.1.1.6
   ATP + L-Lysine + TRNA(Lys) -> AMP + L-Lysine-tRNA (Lys) + Diphosphate  (cytosol)
   Genes: lysS [PP_1496]